epigallocatechin gallate (part 2 of 12)
Homo sapiens, Comparative Toxicogenomics Database, MeSH C045651

- [potassium chromate(VI) co-treated with epigallocatechin gallate] results in decreased expression of ATXN3 mRNA (PMID 22079256)
- [potassium chromate(VI) co-treated with epigallocatechin gallate] results in decreased expression of ATXN7L1 mRNA (PMID 22079256)
- [potassium chromate(VI) co-treated with epigallocatechin gallate] results in decreased expression of AURKA mRNA (PMID 22079256)
- [potassium chromate(VI) co-treated with epigallocatechin gallate] results in increased expression of AXUD1 mRNA (PMID 22079256)
- [potassium chromate(VI) co-treated with epigallocatechin gallate] results in increased expression of AZIN1 mRNA (PMID 22079256)
- [potassium chromate(VI) co-treated with epigallocatechin gallate] results in decreased expression of B3GLCT mRNA (PMID 22079256)
- [potassium chromate(VI) co-treated with epigallocatechin gallate] results in increased expression of BAAT mRNA (PMID 22079256)
- [potassium chromate(VI) co-treated with epigallocatechin gallate] results in increased expression of BACE1 mRNA (PMID 22079256)
- [potassium chromate(VI) co-treated with epigallocatechin gallate] results in increased expression of BAG1 mRNA (PMID 22079256)
- [potassium chromate(VI) co-treated with epigallocatechin gallate] results in decreased expression of BAG2 mRNA (PMID 22079256)
- [potassium chromate(VI) co-treated with epigallocatechin gallate] results in increased expression of BAG3 mRNA (PMID 22079256)
- [potassium chromate(VI) co-treated with epigallocatechin gallate] results in increased expression of BAG4 mRNA (PMID 22079256)
- [potassium chromate(VI) co-treated with epigallocatechin gallate] results in increased expression of BAG6 mRNA (PMID 22079256)
- BAX protein results in increased susceptibility to epigallocatechin gallate (PMID 15764647)
- [Decitabine co-treated with epigallocatechin gallate] affects the expression of BAX mRNA (PMID 18250043)
- epigallocatechin gallate inhibits the reaction [Hydrogen Peroxide results in increased expression of BAX protein] (PMID 12672908)
- epigallocatechin gallate promotes the reaction [BAX protein binds to BAX protein] (PMID 15705601)
- [potassium chromate(VI) co-treated with epigallocatechin gallate] results in decreased expression of BAZ1A mRNA (PMID 22079256)
- [potassium chromate(VI) co-treated with epigallocatechin gallate] results in decreased expression of BAZ2B mRNA (PMID 22079256)
- [potassium chromate(VI) co-treated with epigallocatechin gallate] results in decreased expression of BBS10 mRNA (PMID 22079256)
- [potassium chromate(VI) co-treated with epigallocatechin gallate] results in decreased expression of BBS2 mRNA (PMID 22079256)
- [potassium chromate(VI) co-treated with epigallocatechin gallate] results in decreased expression of BBS4 mRNA (PMID 22079256)
- [potassium chromate(VI) co-treated with epigallocatechin gallate] results in decreased expression of BBX mRNA (PMID 22079256)
- [Arsenic Trioxide co-treated with epigallocatechin gallate] results in decreased expression of BCL2 protein (PMID 20950636)
- CAT protein inhibits the reaction [epigallocatechin gallate analog results in decreased expression of BCL2 protein] (PMID 16115949)
- [Decitabine co-treated with epigallocatechin gallate] affects the expression of BCL2 mRNA (PMID 18250043)
- epigallocatechin gallate inhibits the reaction [Glucose results in increased degradation of and results in decreased expression of BCL2 protein] (PMID 19557821)
- epigallocatechin gallate inhibits the reaction [Hydrogen Peroxide results in decreased expression of BCL2 protein] (PMID 12672908)
- [Arsenic Trioxide co-treated with epigallocatechin gallate] results in decreased expression of BCL2L1 protein (PMID 20950636)
- calyculin A inhibits the reaction [[Ibuprofen co-treated with epigallocatechin gallate] results in decreased expression of BCL2L1 mRNA alternative form] (PMID 18348186)
- calyculin A inhibits the reaction [[Ibuprofen co-treated with epigallocatechin gallate] results in increased expression of BCL2L1 mRNA alternative form] (PMID 18348186)
- [Ibuprofen co-treated with epigallocatechin gallate] results in decreased expression of BCL2L1 mRNA alternative form (PMID 18348186)
- [Ibuprofen co-treated with epigallocatechin gallate] results in increased expression of BCL2L1 mRNA alternative form (PMID 18348186)
- tautomycin inhibits the reaction [[Ibuprofen co-treated with epigallocatechin gallate] results in decreased expression of BCL2L1 mRNA alternative form] (PMID 18348186)
- tautomycin inhibits the reaction [[Ibuprofen co-treated with epigallocatechin gallate] results in increased expression of BCL2L1 mRNA alternative form] (PMID 18348186)
- [potassium chromate(VI) co-treated with epigallocatechin gallate] results in decreased expression of BCL3 mRNA (PMID 22079256)
- [potassium chromate(VI) co-treated with epigallocatechin gallate] results in increased expression of BCL6 mRNA (PMID 22079256)
- [potassium chromate(VI) co-treated with epigallocatechin gallate] results in increased expression of BCL7A mRNA (PMID 22079256)
- [potassium chromate(VI) co-treated with epigallocatechin gallate] results in decreased expression of BDKRB1 mRNA (PMID 22079256)
- 2-(4-morpholinyl)-8-phenyl-4H-1-benzopyran-4-one inhibits the reaction [[Gallic Acid co-treated with gallocatechol co-treated with epigallocatechin gallate co-treated with epicatechin gallate] inhibits the reaction [Hydrogen Peroxide results in decreased expression of BDNF protein]] (PMID 29061316)
- BMAL1 protein affects the reaction [[Gallic Acid co-treated with gallocatechol co-treated with epigallocatechin gallate co-treated with epicatechin gallate] inhibits the reaction [Hydrogen Peroxide results in decreased expression of BDNF protein]] (PMID 29061316)
- [Gallic Acid co-treated with gallocatechol co-treated with epigallocatechin gallate co-treated with epicatechin gallate] inhibits the reaction [Hydrogen Peroxide results in decreased expression of BDNF protein] (PMID 29061316)
- [potassium chromate(VI) co-treated with epigallocatechin gallate] results in increased expression of BICD2 mRNA (PMID 22079256)
- [potassium chromate(VI) co-treated with epigallocatechin gallate] results in decreased expression of BIN3 mRNA (PMID 22079256)
- [potassium chromate(VI) co-treated with epigallocatechin gallate] results in decreased expression of BIRC3 mRNA (PMID 22079256)
- [epigallocatechin gallate co-treated with leptomycin B] results in decreased expression of BIRC5 mRNA (PMID 25922640)
- [epigallocatechin gallate co-treated with leptomycin B] results in decreased expression of BIRC5 protein (PMID 25922640)
- [potassium chromate(VI) co-treated with epigallocatechin gallate] results in decreased expression of BLID mRNA (PMID 22079256)
- [potassium chromate(VI) co-treated with epigallocatechin gallate] results in decreased expression of BLTP1 mRNA (PMID 22079256)
- [potassium chromate(VI) co-treated with epigallocatechin gallate] results in decreased expression of BLVRA mRNA (PMID 22079256)
- BMAL1 protein affects the reaction [[Gallic Acid co-treated with gallocatechol co-treated with epigallocatechin gallate co-treated with epicatechin gallate] affects the localization of NFE2L2 protein] (PMID 29061316)
- BMAL1 protein affects the reaction [[Gallic Acid co-treated with gallocatechol co-treated with epigallocatechin gallate co-treated with epicatechin gallate] inhibits the reaction [Hydrogen Peroxide results in decreased expression of BNIP3 protein]] (PMID 29061316)
- BMAL1 protein affects the reaction [[Gallic Acid co-treated with gallocatechol co-treated with epigallocatechin gallate co-treated with epicatechin gallate] inhibits the reaction [Hydrogen Peroxide results in decreased expression of COX2 protein]] (PMID 29061316)
- BMAL1 protein affects the reaction [[Gallic Acid co-treated with gallocatechol co-treated with epigallocatechin gallate co-treated with epicatechin gallate] inhibits the reaction [Hydrogen Peroxide results in decreased expression of COX4 protein]] (PMID 29061316)
- BMAL1 protein affects the reaction [[Gallic Acid co-treated with gallocatechol co-treated with epigallocatechin gallate co-treated with epicatechin gallate] inhibits the reaction [Hydrogen Peroxide results in decreased expression of COX6C mRNA]] (PMID 29061316)
- BMAL1 protein affects the reaction [[Gallic Acid co-treated with gallocatechol co-treated with epigallocatechin gallate co-treated with epicatechin gallate] inhibits the reaction [Hydrogen Peroxide results in decreased expression of DNM1 protein]] (PMID 29061316)
- BMAL1 protein affects the reaction [[Gallic Acid co-treated with gallocatechol co-treated with epigallocatechin gallate co-treated with epicatechin gallate] inhibits the reaction [Hydrogen Peroxide results in decreased expression of FIS1 protein]] (PMID 29061316)
- BMAL1 protein affects the reaction [[Gallic Acid co-treated with gallocatechol co-treated with epigallocatechin gallate co-treated with epicatechin gallate] inhibits the reaction [Hydrogen Peroxide results in decreased expression of MFN1 protein]] (PMID 29061316)
- BMAL1 protein affects the reaction [[Gallic Acid co-treated with gallocatechol co-treated with epigallocatechin gallate co-treated with epicatechin gallate] inhibits the reaction [Hydrogen Peroxide results in decreased expression of ND1 protein]] (PMID 29061316)
- BMAL1 protein affects the reaction [[Gallic Acid co-treated with gallocatechol co-treated with epigallocatechin gallate co-treated with epicatechin gallate] inhibits the reaction [Hydrogen Peroxide results in decreased expression of NDUFS1 mRNA]] (PMID 29061316)
- BMAL1 protein affects the reaction [[Gallic Acid co-treated with gallocatechol co-treated with epigallocatechin gallate co-treated with epicatechin gallate] inhibits the reaction [Hydrogen Peroxide results in decreased expression of UQCRC2 protein]] (PMID 29061316)
- BMAL1 protein affects the reaction [[Gallic Acid co-treated with gallocatechol co-treated with epigallocatechin gallate co-treated with epicatechin gallate] inhibits the reaction [Hydrogen Peroxide results in decreased phosphorylation of CREB1 protein]] (PMID 29061316)
- BMAL1 protein affects the reaction [[Gallic Acid co-treated with gallocatechol co-treated with epigallocatechin gallate co-treated with epicatechin gallate] results in increased expression of HMOX1 protein] (PMID 29061316)
- BMAL1 protein affects the reaction [[Gallic Acid co-treated with gallocatechol co-treated with epigallocatechin gallate co-treated with epicatechin gallate] results in increased expression of NQO1 protein] (PMID 29061316)
- [Gallic Acid co-treated with gallocatechol co-treated with epigallocatechin gallate co-treated with epicatechin gallate] affects the reaction [Hydrogen Peroxide affects the expression of BMAL1 mRNA] (PMID 29061316)
- [Gallic Acid co-treated with gallocatechol co-treated with epigallocatechin gallate co-treated with epicatechin gallate] affects the reaction [Hydrogen Peroxide affects the expression of BMAL1 protein] (PMID 29061316)
- [potassium chromate(VI) co-treated with epigallocatechin gallate] results in decreased expression of BMAL1 mRNA (PMID 22079256)
- [potassium chromate(VI) co-treated with epigallocatechin gallate] results in decreased expression of BMP2K mRNA (PMID 22079256)
- [potassium chromate(VI) co-treated with epigallocatechin gallate] results in decreased expression of BMP4 mRNA (PMID 22079256)
- [potassium chromate(VI) co-treated with epigallocatechin gallate] results in decreased expression of BMPER mRNA (PMID 22079256)
- [potassium chromate(VI) co-treated with epigallocatechin gallate] results in decreased expression of BMPR1A mRNA (PMID 22079256)
- [Gallic Acid co-treated with gallocatechol co-treated with epigallocatechin gallate co-treated with epicatechin gallate] inhibits the reaction [Hydrogen Peroxide results in decreased expression of BNIP3 protein] (PMID 29061316)
- [potassium chromate(VI) co-treated with epigallocatechin gallate] results in decreased expression of BOLA1 mRNA (PMID 22079256)
- [potassium chromate(VI) co-treated with epigallocatechin gallate] results in decreased expression of BORA mRNA (PMID 22079256)
- [potassium chromate(VI) co-treated with epigallocatechin gallate] results in increased expression of BPNT2 mRNA (PMID 22079256)
- [potassium chromate(VI) co-treated with epigallocatechin gallate] results in decreased expression of BRCA1 mRNA (PMID 22079256)
- [potassium chromate(VI) co-treated with epigallocatechin gallate] results in decreased expression of BRCA2 mRNA (PMID 22079256)
- [potassium chromate(VI) co-treated with epigallocatechin gallate] results in increased expression of BRD1 mRNA (PMID 22079256)
- [potassium chromate(VI) co-treated with epigallocatechin gallate] results in decreased expression of BRD10 mRNA (PMID 22079256)
- [potassium chromate(VI) co-treated with epigallocatechin gallate] results in decreased expression of BRIP1 mRNA (PMID 22079256)
- [potassium chromate(VI) co-treated with epigallocatechin gallate] results in increased expression of BRPF3 mRNA (PMID 22079256)
- [potassium chromate(VI) co-treated with epigallocatechin gallate] results in decreased expression of BRWD3 mRNA (PMID 22079256)
- [potassium chromate(VI) co-treated with epigallocatechin gallate] results in decreased expression of BTBD8 mRNA (PMID 22079256)
- [potassium chromate(VI) co-treated with epigallocatechin gallate] results in increased expression of BTF3 mRNA (PMID 22079256)
- [potassium chromate(VI) co-treated with epigallocatechin gallate] results in decreased expression of BTF3L4 mRNA (PMID 22079256)
- [potassium chromate(VI) co-treated with epigallocatechin gallate] results in increased expression of BTG1 mRNA (PMID 22079256)
- [potassium chromate(VI) co-treated with epigallocatechin gallate] results in decreased expression of BTN3A1 mRNA (PMID 22079256)
- [potassium chromate(VI) co-treated with epigallocatechin gallate] results in decreased expression of BTN3A2 mRNA (PMID 22079256)
- [potassium chromate(VI) co-treated with epigallocatechin gallate] results in decreased expression of BTN3A3 mRNA (PMID 22079256)
- [potassium chromate(VI) co-treated with epigallocatechin gallate] results in decreased expression of BTRC mRNA (PMID 22079256)
- [potassium chromate(VI) co-treated with epigallocatechin gallate] results in decreased expression of BUB1 mRNA (PMID 22079256)
- [potassium chromate(VI) co-treated with epigallocatechin gallate] results in increased expression of BUD31 mRNA (PMID 22079256)
- [potassium chromate(VI) co-treated with epigallocatechin gallate] results in decreased expression of C14ORF119 mRNA (PMID 22079256)
- [potassium chromate(VI) co-treated with epigallocatechin gallate] results in increased expression of C15ORF39 mRNA (PMID 22079256)
- [potassium chromate(VI) co-treated with epigallocatechin gallate] results in decreased expression of C1GALT1 mRNA (PMID 22079256)
- [potassium chromate(VI) co-treated with epigallocatechin gallate] results in increased expression of C1ORF162 mRNA (PMID 22079256)
- [potassium chromate(VI) co-treated with epigallocatechin gallate] results in decreased expression of C1ORF21 mRNA (PMID 22079256)
- [potassium chromate(VI) co-treated with epigallocatechin gallate] results in increased expression of C1ORF52 mRNA (PMID 22079256)
- [potassium chromate(VI) co-treated with epigallocatechin gallate] results in increased expression of C2CD2L mRNA (PMID 22079256)
- [potassium chromate(VI) co-treated with epigallocatechin gallate] results in decreased expression of C2CD3 mRNA (PMID 22079256)
- [potassium chromate(VI) co-treated with epigallocatechin gallate] results in decreased expression of C2CD5 mRNA (PMID 22079256)
- [potassium chromate(VI) co-treated with epigallocatechin gallate] results in decreased expression of C6ORF47 mRNA (PMID 22079256)
- [potassium chromate(VI) co-treated with epigallocatechin gallate] results in increased expression of CACNB1 mRNA (PMID 22079256)
- [potassium chromate(VI) co-treated with epigallocatechin gallate] results in decreased expression of CAMK2D mRNA (PMID 22079256)
- [potassium chromate(VI) co-treated with epigallocatechin gallate] results in decreased expression of CAMKMT mRNA (PMID 22079256)
- [potassium chromate(VI) co-treated with epigallocatechin gallate] results in increased expression of CAMLG mRNA (PMID 22079256)
- [potassium chromate(VI) co-treated with epigallocatechin gallate] results in decreased expression of CAPRIN2 mRNA (PMID 22079256)
- [potassium chromate(VI) co-treated with epigallocatechin gallate] results in decreased expression of CARMIL1 mRNA (PMID 22079256)
- [potassium chromate(VI) co-treated with epigallocatechin gallate] results in decreased expression of CARNMT1 mRNA (PMID 22079256)
- [potassium chromate(VI) co-treated with epigallocatechin gallate] results in increased expression of CASC3 mRNA (PMID 22079256)
- [potassium chromate(VI) co-treated with epigallocatechin gallate] results in decreased expression of CASD1 mRNA (PMID 22079256)
- epigallocatechin gallate inhibits the reaction [bisphenol A affects the expression of CASP1 mRNA] (PMID 35439536)
- epigallocatechin gallate inhibits the reaction [bisphenol A results in increased expression of CASP1 protein] (PMID 35439536)
- [potassium chromate(VI) co-treated with epigallocatechin gallate] results in decreased expression of CASP1 mRNA (PMID 22079256)
- [Arsenic Trioxide co-treated with epigallocatechin gallate] results in increased activity of CASP3 protein (PMID 20950636)
- epigallocatechin gallate inhibits the reaction [Hydrogen Peroxide results in increased cleavage of and results in increased activity of CASP3 protein] (PMID 12672908, 15795422)
- epigallocatechin gallate inhibits the reaction [Hydrogen Peroxide results in increased cleavage of CASP3 protein] (PMID 39667565)
- epigallocatechin gallate inhibits the reaction [Nitroprusside binds to and results in increased activity of CASP3 protein] (PMID 23665936)
- epigallocatechin gallate inhibits the reaction [potassium chromate(VI) results in increased cleavage of and results in increased activity of CASP3 protein] (PMID 22079256)
- [potassium chromate(VI) co-treated with epigallocatechin gallate] results in decreased expression of CASP6 mRNA (PMID 22079256)
- [potassium chromate(VI) co-treated with epigallocatechin gallate] results in decreased expression of CASP8 mRNA (PMID 22079256)
- epigallocatechin gallate inhibits the reaction [Nitroprusside binds to and results in increased activity of CASP9 protein] (PMID 23665936)
- CAT protein inhibits the reaction [epigallocatechin gallate analog results in decreased expression of MCL1 protein] (PMID 16115949)
- CAT protein inhibits the reaction [epigallocatechin gallate analog results in increased abundance of Reactive Oxygen Species] (PMID 16115949)
- epigallocatechin gallate inhibits the reaction [sodium arsenite affects the expression of CAT mRNA] (PMID 38146662)
- [potassium chromate(VI) co-treated with epigallocatechin gallate] results in decreased expression of CAV2 mRNA (PMID 22079256)
- [potassium chromate(VI) co-treated with epigallocatechin gallate] results in decreased expression of CAVIN2 mRNA (PMID 22079256)
- [potassium chromate(VI) co-treated with epigallocatechin gallate] results in increased expression of CAVIN4 mRNA (PMID 22079256)
- [potassium chromate(VI) co-treated with epigallocatechin gallate] results in decreased expression of CBLB mRNA (PMID 22079256)
- [potassium chromate(VI) co-treated with epigallocatechin gallate] results in increased expression of CBLL1 mRNA (PMID 22079256)
- [potassium chromate(VI) co-treated with epigallocatechin gallate] results in increased expression of CBX4 mRNA (PMID 22079256)
- [potassium chromate(VI) co-treated with epigallocatechin gallate] results in decreased expression of CBY1 mRNA (PMID 22079256)
- [potassium chromate(VI) co-treated with epigallocatechin gallate] results in decreased expression of CC2D1B mRNA (PMID 22079256)
- [potassium chromate(VI) co-treated with epigallocatechin gallate] results in decreased expression of CC2D2A mRNA (PMID 22079256)
- [potassium chromate(VI) co-treated with epigallocatechin gallate] results in decreased expression of CCDC125 mRNA (PMID 22079256)
- [potassium chromate(VI) co-treated with epigallocatechin gallate] results in decreased expression of CCDC126 mRNA (PMID 22079256)
- [potassium chromate(VI) co-treated with epigallocatechin gallate] results in decreased expression of CCDC138 mRNA (PMID 22079256)
- [potassium chromate(VI) co-treated with epigallocatechin gallate] results in decreased expression of CCDC167 mRNA (PMID 22079256)
- [potassium chromate(VI) co-treated with epigallocatechin gallate] results in decreased expression of CCDC18 mRNA (PMID 22079256)
- [potassium chromate(VI) co-treated with epigallocatechin gallate] results in increased expression of CCDC62 mRNA (PMID 22079256)
- [potassium chromate(VI) co-treated with epigallocatechin gallate] results in decreased expression of CCDC71 mRNA (PMID 22079256)
- [potassium chromate(VI) co-treated with epigallocatechin gallate] results in decreased expression of CCDC77 mRNA (PMID 22079256)
- [potassium chromate(VI) co-treated with epigallocatechin gallate] results in increased expression of CCDC86 mRNA (PMID 22079256)
- [potassium chromate(VI) co-treated with epigallocatechin gallate] results in decreased expression of CCDC91 mRNA (PMID 22079256)
- [potassium chromate(VI) co-treated with epigallocatechin gallate] results in decreased expression of CCHCR1 mRNA (PMID 22079256)
- [potassium chromate(VI) co-treated with epigallocatechin gallate] results in decreased expression of CCL2 mRNA (PMID 22079256)
- [potassium chromate(VI) co-treated with epigallocatechin gallate] results in decreased expression of CCNB1 mRNA (PMID 22079256)
- [potassium chromate(VI) co-treated with epigallocatechin gallate] results in increased expression of CCNB1IP1 mRNA (PMID 22079256)
- epigallocatechin gallate inhibits the reaction [Acrylamide results in increased expression of CCND1 protein] (PMID 24508477)
- [potassium chromate(VI) co-treated with epigallocatechin gallate] results in decreased expression of CCNF mRNA (PMID 22079256)
- [potassium chromate(VI) co-treated with epigallocatechin gallate] results in increased expression of CCNL1 mRNA (PMID 22079256)
- [potassium chromate(VI) co-treated with epigallocatechin gallate] results in increased expression of CCNT2 mRNA (PMID 22079256)
- [potassium chromate(VI) co-treated with epigallocatechin gallate] results in decreased expression of CCNY mRNA (PMID 22079256)
- [potassium chromate(VI) co-treated with epigallocatechin gallate] results in decreased expression of CCSER2 mRNA (PMID 22079256)
- [potassium chromate(VI) co-treated with epigallocatechin gallate] results in decreased expression of CD14 mRNA (PMID 22079256)
- [potassium chromate(VI) co-treated with epigallocatechin gallate] results in decreased expression of CD2AP mRNA (PMID 22079256)
- [potassium chromate(VI) co-treated with epigallocatechin gallate] results in decreased expression of CD58 mRNA (PMID 22079256)
- [potassium chromate(VI) co-treated with epigallocatechin gallate] results in increased expression of CDC25A mRNA (PMID 22079256)
- [potassium chromate(VI) co-treated with epigallocatechin gallate] results in decreased expression of CDC25C mRNA (PMID 22079256)
- [potassium chromate(VI) co-treated with epigallocatechin gallate] results in decreased expression of CDC27 mRNA (PMID 22079256)
- [potassium chromate(VI) co-treated with epigallocatechin gallate] results in decreased expression of CDC42EP3 mRNA (PMID 22079256)
- [potassium chromate(VI) co-treated with epigallocatechin gallate] results in decreased expression of CDC42SE2 mRNA (PMID 22079256)
- [potassium chromate(VI) co-treated with epigallocatechin gallate] results in decreased expression of CDC73 mRNA (PMID 22079256)
- [potassium chromate(VI) co-treated with epigallocatechin gallate] results in decreased expression of CDCA3 mRNA (PMID 22079256)
- 3-methyladenine inhibits the reaction [epigallocatechin gallate results in increased expression of CDH1 protein] (PMID 39313106)
- epigallocatechin gallate inhibits the reaction [sodium arsenite results in decreased expression of CDH1 protein] (PMID 38146662)
- TFEB protein affects the reaction [epigallocatechin gallate results in increased expression of CDH1 protein] (PMID 39313106)
- 3-methyladenine inhibits the reaction [epigallocatechin gallate results in decreased expression of CDH2 protein] (PMID 39313106)
- TFEB protein affects the reaction [epigallocatechin gallate results in decreased expression of CDH2 protein] (PMID 39313106)
- [potassium chromate(VI) co-treated with epigallocatechin gallate] results in decreased expression of CDIN1 mRNA (PMID 22079256)
- [potassium chromate(VI) co-treated with epigallocatechin gallate] results in decreased expression of CDK17 mRNA (PMID 22079256)
- [potassium chromate(VI) co-treated with epigallocatechin gallate] results in increased expression of CDK5R1 mRNA (PMID 22079256)
- [potassium chromate(VI) co-treated with epigallocatechin gallate] results in decreased expression of CDK5RAP2 mRNA (PMID 22079256)
- [potassium chromate(VI) co-treated with epigallocatechin gallate] results in decreased expression of CDK6 mRNA (PMID 22079256)
- [potassium chromate(VI) co-treated with epigallocatechin gallate] results in decreased expression of CDKL5 mRNA (PMID 22079256)
- CDKN1A protein results in increased susceptibility to epigallocatechin gallate (PMID 15764647)
- [epigallocatechin gallate co-treated with leptomycin B] results in increased expression of CDKN1A mRNA (PMID 25922640)
- [epigallocatechin gallate co-treated with leptomycin B] results in increased expression of CDKN1A protein (PMID 25922640)
- [Sulindac co-treated with epigallocatechin gallate] results in increased expression of CDKN1A mRNA (PMID 12628509)
- [potassium chromate(VI) co-treated with epigallocatechin gallate] results in decreased expression of CDKN1B mRNA (PMID 22079256)
- [potassium chromate(VI) co-treated with epigallocatechin gallate] results in increased expression of CDKN2AIP mRNA (PMID 22079256)
- [potassium chromate(VI) co-treated with epigallocatechin gallate] results in decreased expression of CDON mRNA (PMID 22079256)
- [potassium chromate(VI) co-treated with epigallocatechin gallate] results in decreased expression of CEBPD mRNA (PMID 22079256)
- [potassium chromate(VI) co-treated with epigallocatechin gallate] results in increased expression of CELP mRNA (PMID 22079256)
- [potassium chromate(VI) co-treated with epigallocatechin gallate] results in decreased expression of CEMIP2 mRNA (PMID 22079256)
- [potassium chromate(VI) co-treated with epigallocatechin gallate] results in decreased expression of CENPA mRNA (PMID 22079256)
- [potassium chromate(VI) co-treated with epigallocatechin gallate] results in decreased expression of CENPE mRNA (PMID 22079256)
- [potassium chromate(VI) co-treated with epigallocatechin gallate] results in decreased expression of CENPI mRNA (PMID 22079256)
- [potassium chromate(VI) co-treated with epigallocatechin gallate] results in decreased expression of CENPP mRNA (PMID 22079256)
- [potassium chromate(VI) co-treated with epigallocatechin gallate] results in decreased expression of CEP112 mRNA (PMID 22079256)
- [potassium chromate(VI) co-treated with epigallocatechin gallate] results in decreased expression of CEP128 mRNA (PMID 22079256)
- [potassium chromate(VI) co-treated with epigallocatechin gallate] results in decreased expression of CEP15 mRNA (PMID 22079256)
- [potassium chromate(VI) co-treated with epigallocatechin gallate] results in decreased expression of CEP170 mRNA (PMID 22079256)
- [potassium chromate(VI) co-treated with epigallocatechin gallate] results in decreased expression of CEP290 mRNA (PMID 22079256)
- [potassium chromate(VI) co-treated with epigallocatechin gallate] results in decreased expression of CEP41 mRNA (PMID 22079256)
- [potassium chromate(VI) co-treated with epigallocatechin gallate] results in decreased expression of CEP70 mRNA (PMID 22079256)
- [potassium chromate(VI) co-treated with epigallocatechin gallate] results in decreased expression of CEP83 mRNA (PMID 22079256)
- [potassium chromate(VI) co-treated with epigallocatechin gallate] results in decreased expression of CEPT1 mRNA (PMID 22079256)
- epigallocatechin gallate inhibits the reaction [[Arachidonic Acid co-treated with ferric chloride] results in decreased activity of CES1 protein] (PMID 37353134)
- [potassium chromate(VI) co-treated with epigallocatechin gallate] results in decreased expression of CETN3 mRNA (PMID 22079256)
- [potassium chromate(VI) co-treated with epigallocatechin gallate] results in decreased expression of CFB mRNA (PMID 22079256)
